Pathway figure: Prior knowledge network (PKN) derived from public resources, including interactions connecting nodes which are measured (in blue) or perturbed (stimulated in green and inhibited in red) in the experimental data
Paper: Logic Modeling in Quantitative Systems Pharmacology. Pauline Traynard, et al. CPT Pharmacometrics Syst Pharmacol. 2017 Aug;6(8):499-511. PMC5572374, F2
Candidate Homo sapiens genes, from OCR of the figure and alias matching: IGF1, IL6, EGF, EGFR, IGF1R, AR, STAT3, MTOR, RPS6, MYC

Caption: (a) Prior knowledge network (PKN) derived from public resources, including interactions connecting nodes which are measured (in blue) or perturbed (stimulated in green and inhibited in red) in the experimental data. The network was further expanded to include more components from the apoptotic pathway (p53, Caspase8, and Caspase 9) and Myc for the cell cycle activation and their regulation of Survival. Network layout is generated with Cytoscape. (b) Examples of logic rules used to convert the network to a logic model. All other nodes in the model with more than one input edge are modeled with a simple OR gate.
